Pathway figure: Metabolic Pathways in T Cell Fate and Function
Paper: Metabolic Pathways in T Cell Fate and Function. Valerie A. Gerriets, et al. Trends Immunol. ;33(4):168-173. PMC3319512, F1
Text mining of the figure suggests these Homo sapiens genes: CD8B, SLC2A1, CD8A

Caption: Upon stimulation, CD4+ and CD8+ effector T cells upregulate glucose uptake and glycolysis to provide biosynthetic precursors necessary for growth and proliferation. Glucose enters the pentose phosphate pathway (PPP) to generate ribose and NADPH necessary for nucleotide synthesis and is converted to citrate in the citric acid cycle (TCA) for lipid synthesis. Lactate is produced as a byproduct of the rapid rate of glycolysis in effector T cells. Treg and CD8+ memory cells instead burn lipids through beta-oxidation (β-ox) in the mitochondria and generate ATP through electron transport and oxidative phosphorylation (ET/OXPHOS).
